Reaction: L-threonyl-[tau protein] (MNXM1090703) + ATP (MNXM3) = O-phospho-L-threonyl-[tau protein] (MNXM1090704) + ADP (MNXM40333)
Not balanced or not checked.
Compounds:
- L-threonyl-[tau protein] (MNXM1090703; rheaG:13703)
- ATP (MNXM3; chebi:30616), C10H12N5O13P3, charge -4, SMILES NC1=NC=NC2=C1N=CN2[C@@H]1O[C@H](COP(=O)([O-])OP(=O)([O-])OP(=O)([O-])[O-])[C@@H](O)[C@H]1O
- O-phospho-L-threonyl-[tau protein] (MNXM1090704; rheaG:13704)
- ADP (MNXM40333; chebi:456216), C10H12N5O10P2, charge -3, SMILES NC1=NC=NC2=C1N=CN2[C@@H]1O[C@H](COP(=O)([O-])OP(=O)([O-])[O-])[C@@H](O)[C@H]1O

The same reaction in each source database:
- Rhea: L-threonyl-[tau protein] + ATP = O-phospho-L-threonyl-[tau protein] + ADP + H(+)

Names: [tau protein] kinase
EC numbers: 2.7.11.26 ([tau protein] kinase)
Source identifiers: Rhea 53904
MetaNetX MNXR170163
